OptFlux repository model iWV1314: Polysaccharide metabolism (Starch, Cellulose, Chitin, and Xylan)
Organism: an organism that the file does not name
161 reactions and 130 genes.

1. Endo-1,4-beta-xylanase (r489), EC 3.2.1.37
   xylans -> D-xylose_C5H10O5  (extracellular)
   Genes: AO090701000887

2. Beta-xylosidase (r487), EC 3.2.1.37
   xylans -> D-xylose_C5H10O5  (cytosol)
   Genes: AO090005000698

3. Endo-1,4-beta-xylanase (r488), EC 3.2.1.37
   xylans -> D-xylose_C5H10O5  (extracellular)
   Genes: AO090103000326

4. Beta-xylosidase (r485), EC 3.2.1.37
   xylans -> D-xylose_C5H10O5  (extracellular)
   Genes: AO090103000120

5. Beta-xylosidase (r486), EC 3.2.1.37
   xylans -> D-xylose_C5H10O5  (cytosol)
   Genes: AO090005000337

6. Endo-1,5-alpha-L-arabinanase (r483), EC 3.2.1.55
   alpha-L-arabinan -> L-arabinose_C5H10O5  (extracellular)
   Genes: AO090701000481

7. Beta-xylosidase (r484), EC 3.2.1.37
   xylans -> D-xylose_C5H10O5  (extracellular)
   Genes: AO090005000986

8. Endo-1,5-alpha-L-arabinanase (r481), EC 3.2.1.55
   alpha-L-arabinan -> L-arabinose_C5H10O5  (extracellular)
   Genes: AO090005000476

9. Endo-1,5-alpha-L-arabinanase (r482), EC 3.2.1.55
   alpha-L-arabinan -> L-arabinose_C5H10O5  (extracellular)
   Genes: AO090138000055

10. Alpha-L-arabinofuranosidase (r480), EC 3.2.1.55
   alpha-L-arabinan -> L-arabinose_C5H10O5  (extracellular)
   Genes: AO090020000712

11. Endo-1,4-beta-xylanase (r492), EC 3.2.1.37
   xylans -> D-xylose_C5H10O5  (extracellular)
   Genes: AO090103000423

12. Endo-1,4-beta-xylanase (r493), EC 3.2.1.37
   xylans -> D-xylose_C5H10O5  (extracellular)
   Genes: AO090001000208

13. Endo-1,4-beta-xylanase (r490), EC 3.2.1.37
   xylans -> D-xylose_C5H10O5  (extracellular)
   Genes: AO090001000111

14. Endo-1,4-beta-xylanase (r491), EC 3.2.1.37
   xylans -> D-xylose_C5H10O5  (extracellular)
   Genes: AO090120000026

15. Alpha-mannosidase (r469), EC 3.2.1.113
   mannans_C6H10O5 -> D-mannose_C6H12O6  (cytosol)
   Genes: AO090005001458

16. Mannosyl-oligosaccharide 1,2-alpha-mannosidase (r468), EC 3.2.1.113
   mannans_C6H10O5 -> D-mannose_C6H12O6  (cytosol)
   Genes: AO090003000057

17. Mannosyl-oligosaccharide 1,2-alpha-mannosidase (r467), EC 3.2.1.113
   mannans_C6H10O5 -> D-mannose_C6H12O6  (cytosol)
   Genes: AO090009000178

18. Alpha-amylase (r461), EC 3.2.1.3
   glycogen -> alpha-D-glucose_C6H12O6  (extracellular)
   Genes: AO090023000944

19. Alpha-amylase (r462), EC 3.2.1.3
   glycogen -> alpha-D-glucose_C6H12O6  (extracellular)
   Genes: AO090120000196

20. Alpha-amylase (r460), EC 3.2.1.3
   glycogen -> alpha-D-glucose_C6H12O6  (extracellular)
   Genes: AO090003001498

21. Mannosyl-oligosaccharide 1,2-alpha-mannosidase (r466), EC 3.2.1.113
   mannans_C6H10O5 -> D-mannose_C6H12O6  (cytosol)
   Genes: AO090003000476

22. Alpha-amylase (r463), EC 3.2.1.3
   glycogen -> alpha-D-glucose_C6H12O6  (extracellular)
   Genes: AO090120000263

23. Alpha-L-arabinofuranosidase (r479), EC 3.2.1.55
   alpha-L-arabinan -> L-arabinose_C5H10O5  (extracellular)
   Genes: AO090012000298

24. Alpha-L-arabinofuranosidase (r478), EC 3.2.1.55
   alpha-L-arabinan -> L-arabinose_C5H10O5  (extracellular)
   Genes: AO090124000023

25. Alpha-mannosidase (r470), EC 3.2.1.113
   mannans_C6H10O5 -> D-mannose_C6H12O6  (cytosol)
   Genes: AO090003001225

26. Beta-mannosidase (r471), EC 3.2.1.113
   mannans_C6H10O5 -> D-mannose_C6H12O6  (cytosol)
   Genes: AO090001000556

27. Beta-mannosidase (r472), EC 3.2.1.113
   mannans_C6H10O5 -> D-mannose_C6H12O6  (cytosol)
   Genes: AO090005000740

28. Beta-mannosidase (r473), EC 3.2.1.25
   mannans_C6H10O5 -> D-mannose_C6H12O6  (extracellular)
   Genes: AO090010000208

29. Endo-polygalacturonase (r474), EC 3.2.1.15
   pectate -> D-galacturonate_C6H10O7  (extracellular)
   Genes: AO090023000401

30. Endo-polygalacturonase (r475), EC 3.2.1.15
   pectate -> D-galacturonate_C6H10O7  (extracellular)
   Genes: AO090023000161

31. Endo-polygalacturonase (r476), EC 3.2.1.15
   pectate -> D-galacturonate_C6H10O7  (extracellular)
   Genes: AO090005000186

32. Alpha-L-arabinofuranosidase (r477), EC 3.2.1.55
   alpha-L-arabinan -> L-arabinose_C5H10O5  (extracellular)
   Genes: AO090023000001

33. Endoglucanase (r340), EC 3.2.1.4
   cellulose -> 1,3-beta-D-glucan  (extracellular)
   Genes: AO090003000905

34. Exo-beta-1,3-glucanase (r450), EC 3.2.1.58
   1,3-beta-D-glucan -> alpha-D-glucose_C6H12O6  (extracellular)
   Genes: AO090011000362

35. Exo-beta-1,3-glucanase (r447), EC 3.2.1.58
   1,3-beta-D-glucan -> alpha-D-glucose_C6H12O6  (extracellular)
   Genes: AO090023000365

36. Exo-beta-1,3-glucanase (r448), EC 3.2.1.58
   1,3-beta-D-glucan -> alpha-D-glucose_C6H12O6  (extracellular)
   Genes: AO090020000144

37. Exo-beta-1,3-glucanase (r449), EC 3.2.1.58
   1,3-beta-D-glucan -> alpha-D-glucose_C6H12O6  (extracellular)
   Genes: AO090001000604

38. Endoglucanase (r341), EC 3.2.1.4
   cellulose -> 1,3-beta-D-glucan  (extracellular)
   Genes: AO090026000102

39. Cellulose 1,4-beta-cellobiosidase (r349), EC 3.2.1.91
   6 H2O_H2O + 6 cellulose -> D-glucose_C6H12O6 + cellotriose_C18H32O16 + cellobiose_C12H22O11  (extracellular)
   Genes: AO090001000348

40. Endoglucanase (r344), EC 3.2.1.4
   cellobiose_C12H22O11 -> 2 1,3-beta-D-glucan  (extracellular)
   Genes: AO090001000221

41. Endoglucanase (r345), EC 3.2.1.4
   cellobiose_C12H22O11 -> 2 1,3-beta-D-glucan  (extracellular)
   Genes: AO090003000905

42. Endoglucanase (r342), EC 3.2.1.4
   cellobiose_C12H22O11 -> 2 1,3-beta-D-glucan  (extracellular)
   Genes: AO090005001553

43. Endoglucanase (r343), EC 3.2.1.4
   cellobiose_C12H22O11 -> 2 1,3-beta-D-glucan  (extracellular)
   Genes: AO090011000715

44. Endoglucanase (r346), EC 3.2.1.4
   cellobiose_C12H22O11 -> 2 1,3-beta-D-glucan  (extracellular)
   Genes: AO090026000102

45. Beta-glucosidase (r353), EC 3.2.1.21
   cellobiose_C12H22O11 -> 2 beta-D-glucose_C6H12O6  (extracellular)
   Genes: AO090011000140

46. Beta-glucosidase (r366), EC 3.2.1.21
   cellobiose_C12H22O11 -> 2 beta-D-glucose_C6H12O6  (extracellular)
   Genes: AO090701000841

47. Cellobiose dehydrogenase (r367), EC 1.1.99.18
   cellobiose_C12H22O11 <-> cellobiono-1,5-lactone_C12H20O11  (extracellular)
   Genes: AO090102000032

48. Cellobiose dehydrogenase (r368), EC 1.1.99.18
   cellobiose_C12H22O11 <-> cellobiono-1,5-lactone_C12H20O11  (extracellular)
   Genes: AO090102000058

49. Beta-glucosidase (r364), EC 3.2.1.21
   cellobiose_C12H22O11 -> 2 beta-D-glucose_C6H12O6  (extracellular)
   Genes: AO090003001511

50. Beta-glucosidase (r365), EC 3.2.1.21
   cellobiose_C12H22O11 -> 2 beta-D-glucose_C6H12O6  (extracellular)
   Genes: AO090120000075

51. Beta-glucosidase (r362), EC 3.2.1.21
   cellobiose_C12H22O11 -> 2 beta-D-glucose_C6H12O6  (extracellular)
   Genes: AO090012000135

52. Beta-glucosidase (r363), EC 3.2.1.21
   cellobiose_C12H22O11 -> 2 beta-D-glucose_C6H12O6  (extracellular)
   Genes: AO090009000356

53. Cellulose 1,4-beta-cellobiosidase (r348), EC 3.2.1.91
   6 H2O_H2O + 6 cellulose -> D-glucose_C6H12O6 + cellotriose_C18H32O16 + cellobiose_C12H22O11  (extracellular)
   Genes: AO090038000439

54. Cellulose 1,4-beta-cellobiosidase (r347), EC 3.2.1.91
   6 H2O_H2O + 6 cellulose -> D-glucose_C6H12O6 + cellotriose_C18H32O16 + cellobiose_C12H22O11  (extracellular)
   Genes: AO090012000941

55. Cellulose 1,4-beta-cellobiosidase (r350), EC 3.2.1.91
   6 H2O_H2O + 6 cellulose -> D-glucose_C6H12O6 + cellotriose_C18H32O16 + cellobiose_C12H22O11  (extracellular)
   Genes: AO090010000314

56. Beta-glucosidase (r351), EC 3.2.1.21
   cellobiose_C12H22O11 -> 2 beta-D-glucose_C6H12O6  (cytosol)
   Genes: AO090003000497

57. Beta-glucosidase (r352), EC 3.2.1.21
   cellobiose_C12H22O11 -> 2 beta-D-glucose_C6H12O6  (cytosol)
   Genes: AO090010000034

58. Beta-glucosidase (r354), EC 3.2.1.21
   cellobiose_C12H22O11 -> 2 beta-D-glucose_C6H12O6  (cytosol)
   Genes: AO090001000544

59. Beta-glucosidase (r355), EC 3.2.1.21
   cellobiose_C12H22O11 -> 2 beta-D-glucose_C6H12O6  (cytosol)
   Genes: AO090009000554

60. Beta-glucosidase (r356), EC 3.2.1.21
   cellobiose_C12H22O11 -> 2 beta-D-glucose_C6H12O6  (cytosol)
   Genes: AO090166000090

61. Beta-glucosidase (r358), EC 3.2.1.21
   cellobiose_C12H22O11 -> 2 beta-D-glucose_C6H12O6  (cytosol)
   Genes: AO090701000274

62. Beta-glucosidase (r357), EC 3.2.1.21
   cellobiose_C12H22O11 -> 2 beta-D-glucose_C6H12O6  (cytosol)
   Genes: AO090701000244

63. Beta-glucosidase (r359), EC 3.2.1.21
   cellobiose_C12H22O11 -> 2 beta-D-glucose_C6H12O6  (cytosol)
   Genes: AO090113000148

64. Beta-glucosidase (r360), EC 3.2.1.21
   cellobiose_C12H22O11 -> 2 beta-D-glucose_C6H12O6  (cytosol)
   Genes: AO090038000223

65. Beta-glucosidase (r361), EC 3.2.1.21
   cellobiose_C12H22O11 -> 2 beta-D-glucose_C6H12O6  (cytosol)
   Genes: AO090038000425

66. Cellobiose dehydrogenase (r369), EC 1.1.99.18
   cellobiose_C12H22O11 <-> cellobiono-1,5-lactone_C12H20O11  (cytosol)
   Genes: AO090010000757

67. Cellobiose dehydrogenase (r370), EC 1.1.99.18
   cellobiose_C12H22O11 <-> cellobiono-1,5-lactone_C12H20O11  (cytosol)
   Genes: AO090026000220

68. Cellobiose dehydrogenase (r371), EC 1.1.99.18
   cellobiose_C12H22O11 <-> cellobiono-1,5-lactone_C12H20O11  (cytosol)
   Genes: AO090113000054

69. Glucoamylase (r375), EC 3.2.1.3
   starch -> alpha-D-glucose_C6H12O6  (extracellular)
   Genes: AO090003000321

70. Glycogen synthase (r376), EC 2.4.1.11
   UDP-glucose_C15H24N2O17P2 -> glycogenin_C10H10N2O3R2 + UDP_C9H14N2O12P2  (cytosol)
   Genes: AO090102000361

71. 1,4-alpha-glucan branching enzyme (r377), EC 2.4.1.18
   glycogenin_C10H10N2O3R2 -> glycogen  (cytosol)
   Genes: AO090010000483

72. Alpha-amylase (r465), EC 3.2.1.1
   glycogen -> alpha-D-glucose_C6H12O6  (cytosol)
   Genes: AO090003001497

73. Alpha-amylase (r464), EC 3.2.1.1
   glycogen -> alpha-D-glucose_C6H12O6  (cytosol)
   Genes: AO090005001193

74. Glycogen phosphorylase (r378), EC 2.4.1.1
   phosphate_H3O4P + glycogen -> limited dextrin-[glycogen phosphorylase] + alpha-D-glucose 1-phosphate_C6H13O9P  (cytosol)
   Genes: AO090012000601

75. Amylo-1,6-glucosidase (r379), EC 3.2.1.33
   H2O_H2O + limited dextrin-[glycogen phosphorylase] -> maltotetraose + limited dextrin-[debranched glycogen phosphorylase]  (cytosol)
   Genes: AO090005000884

76. Glycogen phosphorylase (r380), EC 2.4.1.1
   phosphate_H3O4P + maltotetraose -> maltotriose_C18H32O16 + alpha-D-glucose 1-phosphate_C6H13O9P  (cytosol)
   Genes: AO090012000601

77. Alpha-glucosidase (r385), EC 3.2.1.20
   maltotriose_C18H32O16 + H2O_H2O -> alpha-D-glucose_C6H12O6 + maltose_C12H22O11  (cytosol)
   Genes: AO090103000129

78. Amylo-1,6-glucosidase (r387), EC 2.4.1.25
   maltotriose_C18H32O16 + maltose_C12H22O11 -> maltotetraose + beta-D-glucose_C6H12O6  (cytosol)
   Genes: AO090005000884

79. Alpha-glucosidase (r384), EC 3.2.1.20
   maltotriose_C18H32O16 + H2O_H2O -> alpha-D-glucose_C6H12O6 + maltose_C12H22O11  (cytosol)
   Genes: AO090005001084

80. Alpha-glucosidase (r383), EC 3.2.1.20
   maltotriose_C18H32O16 + H2O_H2O -> alpha-D-glucose_C6H12O6 + maltose_C12H22O11  (cytosol)
   Genes: AO090038000471

81. Alpha-glucosidase (r382), EC 3.2.1.20
   maltotriose_C18H32O16 + H2O_H2O -> alpha-D-glucose_C6H12O6 + maltose_C12H22O11  (cytosol)
   Genes: AO090003001209

82. Alpha-glucosidase (r386), EC 3.2.1.20
   maltotriose_C18H32O16 + H2O_H2O -> alpha-D-glucose_C6H12O6 + maltose_C12H22O11  (cytosol)
   Genes: AO090038000234

83. Alpha-glucosidase (r381), EC 3.2.1.20
   maltotriose_C18H32O16 + H2O_H2O -> alpha-D-glucose_C6H12O6 + maltose_C12H22O11  (cytosol)
   Genes: AO090023000288

84. Glucoamylase (r372), EC 3.2.1.3
   glycogen -> alpha-D-glucose_C6H12O6  (extracellular)
   Genes: AO090010000746

85. Glucoamylase (r373), EC 3.2.1.3
   glycogen -> alpha-D-glucose_C6H12O6  (extracellular)
   Genes: AO090003000321

86. Glucoamylase (r374), EC 3.2.1.3
   starch -> alpha-D-glucose_C6H12O6  (extracellular)
   Genes: AO090010000746

87. D-Galacturonate reductase (r389), EC 1.1.1.19
   D-galacturonate_C6H10O7 + NADPH_C21H30N7O17P3 <-> L-galactonate_C6H12O7 + NADP(+)_C21H28N7O17P3  (cytosol)

88. L-Galactonate dehydratase (r390), EC 4.2.1.-
   L-galactonate_C6H12O7 -> H2O_H2O + L-threo-3-deoxy-hexulosonate  (cytosol)

89. Beta-N-acetylglucosaminidase (r393), EC 3.2.1.52
   H2O_H2O + chitobiose_C12H24N2O9 -> 2 N-acetyl-D-glucosamine_C8H15NO6  (cytosol)
   Genes: AO090103000019

90. N-acetylglucosamine kinase (r419), EC 2.7.1.59
   ATP_C10H16N5O13P3 + N-acetyl-D-glucosamine_C8H15NO6 -> N-acetyl-D-glucosamine 6-phosphate_C8H16NO9P + ADP_C10H15N5O10P2  (cytosol)
   Genes: AO090102000400

91. N-acetylglucosamine-6-phosphate deacetylase (r420), EC 3.5.1.25
   H2O_H2O + N-acetyl-D-glucosamine 6-phosphate_C8H16NO9P -> D-glucosamine 6-phosphate_C6H14NO8P + acetate_C2H4O2  (cytosol)
   Genes: AO090103000023

92. Glucosamine-6-phosphate deaminase (r421), EC 3.5.99.6
   H2O_H2O + D-glucosamine 6-phosphate_C6H14NO8P -> NH3_H3N + beta-D-fructofuranose 6-phosphate_C6H13O9P  (cytosol)
   Genes: AO090103000020

93. Chitinase (r396), EC 3.2.1.14
   H2O_H2O + 2 chitin -> chitobiose_C12H24N2O9  (cytosol)
   Genes: AO090020000207

94. Chitinase (r395), EC 3.2.1.14
   H2O_H2O + 2 chitin -> chitobiose_C12H24N2O9  (cytosol)
   Genes: AO090023000367

95. Chitinase (r398), EC 3.2.1.14
   H2O_H2O + 2 chitin -> chitobiose_C12H24N2O9  (cytosol)
   Genes: AO090020000231

96. Chitinase (r397), EC 3.2.1.14
   H2O_H2O + 2 chitin -> chitobiose_C12H24N2O9  (cytosol)
   Genes: AO090102000586

97. Chitinase (r399), EC 3.2.1.14
   H2O_H2O + 2 chitin -> chitobiose_C12H24N2O9  (cytosol)
   Genes: AO090102000563

98. Chitinase (r415), EC 3.2.1.14
   H2O_H2O + chitin -> N-acetyl-D-glucosamine_C8H15NO6  (cytosol)
   Genes: AO090103000218

99. Chitinase (r414), EC 3.2.1.14
   H2O_H2O + chitin -> N-acetyl-D-glucosamine_C8H15NO6  (cytosol)
   Genes: AO090005000815

100. Chitinase (r413), EC 3.2.1.14
   H2O_H2O + chitin -> N-acetyl-D-glucosamine_C8H15NO6  (cytosol)
   Genes: AO090003000464

101. Chitinase (r412), EC 3.2.1.14
   H2O_H2O + chitin -> N-acetyl-D-glucosamine_C8H15NO6  (cytosol)
   Genes: AO090102000591

102. Chitinase (r410), EC 3.2.1.14
   H2O_H2O + chitin -> N-acetyl-D-glucosamine_C8H15NO6  (cytosol)
   Genes: AO090020000231

103. Chitinase (r411), EC 3.2.1.14
   H2O_H2O + chitin -> N-acetyl-D-glucosamine_C8H15NO6  (cytosol)
   Genes: AO090102000563

104. Chitinase (r402), EC 3.2.1.14
   H2O_H2O + 2 chitin -> chitobiose_C12H24N2O9  (cytosol)
   Genes: AO090005000815

105. Chitinase (r401), EC 3.2.1.14
   H2O_H2O + 2 chitin -> chitobiose_C12H24N2O9  (cytosol)
   Genes: AO090003000464

106. Chitinase (r403), EC 3.2.1.14
   H2O_H2O + 2 chitin -> chitobiose_C12H24N2O9  (cytosol)
   Genes: AO090103000218

107. Chitinase (r408), EC 3.2.1.14
   H2O_H2O + chitin -> N-acetyl-D-glucosamine_C8H15NO6  (cytosol)
   Genes: AO090020000207

108. Chitinase (r407), EC 3.2.1.14
   H2O_H2O + chitin -> N-acetyl-D-glucosamine_C8H15NO6  (cytosol)
   Genes: AO090023000367

109. Chitinase (r409), EC 3.2.1.14
   H2O_H2O + chitin -> N-acetyl-D-glucosamine_C8H15NO6  (cytosol)
   Genes: AO090102000586

110. Chitinase (r400), EC 3.2.1.14
   H2O_H2O + 2 chitin -> chitobiose_C12H24N2O9  (cytosol)
   Genes: AO090102000591

111. Chitin deacetylase (r442), EC 3.5.1.41
   H2O_H2O + chitin -> chitosan + acetate_C2H4O2  (cytosol)
   Genes: AO090003001241

112. Chitosanase (r444), EC 3.2.1.132
   chitosan -> D-glucosamine_C6H13NO5  (cytosol)
   Genes: AO090020000697

113. Hexokinase (r423), EC 2.7.1.1
   ATP_C10H16N5O13P3 + D-glucosamine_C6H13NO5 -> D-glucosamine 6-phosphate_C6H14NO8P + ADP_C10H15N5O10P2  (cytosol)
   Genes: AO090003001508

114. Hexokinase (r424), EC 2.7.1.1
   ATP_C10H16N5O13P3 + D-glucosamine_C6H13NO5 -> D-glucosamine 6-phosphate_C6H14NO8P + ADP_C10H15N5O10P2  (cytosol)
   Genes: AO090005000003

115. Hexokinase (r425), EC 2.7.1.1
   ATP_C10H16N5O13P3 + D-glucosamine_C6H13NO5 -> D-glucosamine 6-phosphate_C6H14NO8P + ADP_C10H15N5O10P2  (cytosol)
   Genes: AO090005000083

116. Hexokinase (r426), EC 2.7.1.1
   ATP_C10H16N5O13P3 + D-glucosamine_C6H13NO5 -> D-glucosamine 6-phosphate_C6H14NO8P + ADP_C10H15N5O10P2  (cytosol)
   Genes: AO090012000259

117. Hexokinase (r422), EC 2.7.1.1
   ATP_C10H16N5O13P3 + D-glucosamine_C6H13NO5 -> D-glucosamine 6-phosphate_C6H14NO8P + ADP_C10H15N5O10P2  (cytosol)
   Genes: AO090001000710

118. Chitosanase (r443), EC 3.2.1.132
   chitosan -> D-glucosamine_C6H13NO5  (cytosol)
   Genes: AO090011000027

119. Chitin deacetylase (r441), EC 3.5.1.41
   H2O_H2O + chitin -> chitosan + acetate_C2H4O2  (cytosol)
   Genes: AO090023000238

120. L-threo-3-deoxy-hexulosonate aldolase (r391), EC 4.1.2.-
   L-threo-3-deoxy-hexulosonate <-> pyruvate_C3H4O3 + L-glyceraldehyde_C3H6O3  (cytosol)

121. Glyceraldehyde reductase (r392), EC 1.1.1.21
   L-glyceraldehyde_C3H6O3 + NADPH_C21H30N7O17P3 -> NADP(+)_C21H28N7O17P3 + glycerol_C3H8O3  (cytosol)

122. Exo-polygalacturonase (r388), EC 3.2.1.67
   pectate + H2O_H2O -> D-galacturonate_C6H10O7  (extracellular)
   Genes: AO090102000139

123. Chitinase (r418), EC 3.2.1.14
   chitin + H2O_H2O -> N-acetyl-D-glucosamine_C8H15NO6  (extracellular)
   Genes: AO090103000180

124. Chitinase (r417), EC 3.2.1.14
   chitin + H2O_H2O -> N-acetyl-D-glucosamine_C8H15NO6  (extracellular)
   Genes: AO090012000041

125. Chitinase (r416), EC 3.2.1.14
   chitin + H2O_H2O -> N-acetyl-D-glucosamine_C8H15NO6  (extracellular)
   Genes: AO090003000680

126. Chitinase (r404), EC 3.2.1.14
   2 chitin + H2O_H2O -> chitobiose_C12H24N2O9  (extracellular)
   Genes: AO090003000680

127. Beta-N-acetylglucosaminidase (r394), EC 3.2.1.52
   chitobiose_C12H24N2O9 + H2O_H2O -> 2 N-acetyl-D-glucosamine_C8H15NO6  (extracellular)
   Genes: AO090005000639

128. Chitinase (r406), EC 3.2.1.14
   2 chitin + H2O_H2O -> chitobiose_C12H24N2O9  (extracellular)
   Genes: AO090103000180

129. Chitinase (r405), EC 3.2.1.14
   2 chitin + H2O_H2O -> chitobiose_C12H24N2O9  (extracellular)
   Genes: AO090012000041

130. Alpha-amylase (r458), EC 3.2.1.1
   starch -> alpha-D-glucose_C6H12O6  (cytosol)
   Genes: AO090005001193

131. Alpha-amylase (r459), EC 3.2.1.1
   starch -> alpha-D-glucose_C6H12O6  (cytosol)
   Genes: AO090003001497

132. Alpha-amylase (r456), EC 3.2.1.3
   starch -> alpha-D-glucose_C6H12O6  (extracellular)
   Genes: AO090120000196

133. Alpha-amylase (r457), EC 3.2.1.3
   starch -> alpha-D-glucose_C6H12O6  (extracellular)
   Genes: AO090120000263

134. Alpha-1,3-glucan synthase (r451), EC 2.4.1.34
   UDP-glucose_C15H24N2O17P2 -> UDP_C9H14N2O12P2 + 1,3-beta-D-glucan  (cytosol)
   Genes: AO090003001500

135. Exo-beta-1,3-glucanase (r446), EC 3.2.1.58
   1,3-beta-D-glucan -> alpha-D-glucose_C6H12O6  (cytosol)
   Genes: AO090003000990

136. Alpha-amylase (r455), EC 3.2.1.3
   starch -> alpha-D-glucose_C6H12O6  (extracellular)
   Genes: AO090023000944

137. Alpha-amylase (r454), EC 3.2.1.3
   starch -> alpha-D-glucose_C6H12O6  (extracellular)
   Genes: AO090003001498

138. Alpha-1,3-glucan synthase (r453), EC 2.4.1.34
   UDP-glucose_C15H24N2O17P2 -> UDP_C9H14N2O12P2 + 1,3-beta-D-glucan  (cytosol)
   Genes: AO090010000106

139. Alpha-1,3-glucan synthase (r452), EC 2.4.1.34
   UDP-glucose_C15H24N2O17P2 -> UDP_C9H14N2O12P2 + 1,3-beta-D-glucan  (cytosol)
   Genes: AO090026000523

140. Chitin deacetylase (r440), EC 3.5.1.41
   chitin + H2O_H2O -> acetate_C2H4O2 + chitosan  (extracellular)
   Genes: AO090023000239

141. Chitosanase (r445), EC 3.2.1.132
   chitosan -> D-glucosamine_C6H13NO5  (extracellular)
   Genes: AO090113000063

142. Endoglucanase (r337), EC 3.2.1.4
   cellulose -> 1,3-beta-D-glucan  (extracellular)
   Genes: AO090005001553

143. Endoglucanase (r338), EC 3.2.1.4
   cellulose -> 1,3-beta-D-glucan  (extracellular)
   Genes: AO090011000715

144. 1,3-beta-glucan synthase (r336), EC 2.4.1.34
   UDP-glucose_C15H24N2O17P2 -> UDP_C9H14N2O12P2 + 1,3-beta-D-glucan  (cytosol)
   Genes: AO090009000174 and AO090009000686

145. Endoglucanase (r339), EC 3.2.1.4
   cellulose -> 1,3-beta-D-glucan  (extracellular)
   Genes: AO090001000221

146. UDP-N-acetylglucosamine pyrophosphorylase (r333), EC 2.7.7.23
   UTP_C9H15N2O15P3 + N-acetyl-D-glucosamine 1-phosphate_C8H16NO9P <-> UDP-N-acetyl-D-glucosamine_C17H27N3O17P2 + diphosphate_H4O7P2  (cytosol)
   Genes: AO090038000595

147. Chitin synthase (r438), EC 2.4.1.16
   UDP-N-acetyl-D-glucosamine_C17H27N3O17P2 -> chitin + UDP_C9H14N2O12P2  (cytosol)
   Genes: AO090026000323

148. Chitin synthase (r439), EC 2.4.1.16
   UDP-N-acetyl-D-glucosamine_C17H27N3O17P2 -> chitin + UDP_C9H14N2O12P2  (cytosol)
   Genes: ZY029184

149. Chitin synthase (r436), EC 2.4.1.16
   UDP-N-acetyl-D-glucosamine_C17H27N3O17P2 -> chitin + UDP_C9H14N2O12P2  (cytosol)
   Genes: AO090026000212

150. Chitin synthase (r437), EC 2.4.1.16
   UDP-N-acetyl-D-glucosamine_C17H27N3O17P2 -> chitin + UDP_C9H14N2O12P2  (cytosol)
   Genes: AO090026000321

151. Chitin synthase (r434), EC 2.4.1.16
   UDP-N-acetyl-D-glucosamine_C17H27N3O17P2 -> chitin + UDP_C9H14N2O12P2  (cytosol)
   Genes: AO090113000128

152. Chitin synthase (r435), EC 2.4.1.16
   UDP-N-acetyl-D-glucosamine_C17H27N3O17P2 -> chitin + UDP_C9H14N2O12P2  (cytosol)
   Genes: AO090005000579

153. Chitin synthase (r433), EC 2.4.1.16
   UDP-N-acetyl-D-glucosamine_C17H27N3O17P2 -> chitin + UDP_C9H14N2O12P2  (cytosol)
   Genes: AO090005001371

154. Chitin synthase (r432), EC 2.4.1.16
   UDP-N-acetyl-D-glucosamine_C17H27N3O17P2 -> chitin + UDP_C9H14N2O12P2  (cytosol)
   Genes: AO090005001370

155. Chitin synthase (r431), EC 2.4.1.16
   UDP-N-acetyl-D-glucosamine_C17H27N3O17P2 -> chitin + UDP_C9H14N2O12P2  (cytosol)
   Genes: AO090701000589

156. Chitin synthase (r430), EC 2.4.1.16
   UDP-N-acetyl-D-glucosamine_C17H27N3O17P2 -> chitin + UDP_C9H14N2O12P2  (cytosol)
   Genes: AO090206000079

157. Chitin synthase (r427), EC 2.4.1.16
   UDP-N-acetyl-D-glucosamine_C17H27N3O17P2 -> chitin + UDP_C9H14N2O12P2  (cytosol)
   Genes: AO090005001370

158. Chitin synthase (r428), EC 2.4.1.16
   UDP-N-acetyl-D-glucosamine_C17H27N3O17P2 -> chitin + UDP_C9H14N2O12P2  (cytosol)
   Genes: AO090011000449

159. Chitin synthase (r429), EC 2.4.1.16
   UDP-N-acetyl-D-glucosamine_C17H27N3O17P2 -> chitin + UDP_C9H14N2O12P2  (cytosol)
   Genes: AO090012000084

160. UDP-glucose 4-epimerase (r335), EC 5.1.3.7
   UDP-N-acetyl-D-glucosamine_C17H27N3O17P2 <-> UDP-N-acetyl-D-galactosamine_C17H27N3O17P2  (cytosol)
   Genes: AO090005001490

161. UDP-glucose 4-epimerase (r334), EC 5.1.3.7
   UDP-N-acetyl-D-glucosamine_C17H27N3O17P2 <-> UDP-N-acetyl-D-galactosamine_C17H27N3O17P2  (cytosol)
   Genes: AO090010000463